MNXR200003: reaction in the MetaNetX namespace

Reaction: (3S,4S)-4-amino-3-hydroxydodecanoyl-[L-seryl-carrier protein ClbE] + NADP(+) = (4S)-4-amino-3-oxododecanoyl-[L-seryl-carrier protein ClbE] + H(+) + NADPH
Mass and charge balanced.
Compounds:
- (3S,4S)-4-amino-3-hydroxydodecanoyl-[L-seryl-carrier protein ClbE] (MNXM1562640; metacycM:4-Amino-3-Hydroxydodecanoyl-ClbE), C26H49N4O10PS*2, charge 0, SMILES [*]N[C@@H](COP(=O)([O-])OCC(C)(C)[C@@H](O)C(=O)NCCC(=O)NCCSC(=O)C[C@H](O)[C@@H]([NH3+])CCCCCCCC)C([*])=O
- NADP(+) (MNXM5; chebi:58349), C21H25N7O17P3, charge -3, SMILES NC(=O)C1=CC=C[N+]([C@@H]2O[C@H](COP(=O)([O-])OP(=O)([O-])OC[C@H]3O[C@@H](N4C=NC5=C4N=CN=C5N)[C@H](OP(=O)([O-])[O-])[C@@H]3O)[C@@H](O)[C@H]2O)=C1
- (4S)-4-amino-3-oxododecanoyl-[L-seryl-carrier protein ClbE] (MNXM1562645; metacycM:4-amino-3-oxododecanoyl-ClbE), C26H47N4O10PS*2, charge 0, SMILES [*]N[C@@H](COP(=O)([O-])OCC(C)(C)[C@@H](O)C(=O)NCCC(=O)NCCSC(=O)CC(=O)[C@@H]([NH3+])CCCCCCCC)C([*])=O
- H(+) (MNXM1; mnx:PROTON), H, charge 1, SMILES [H+]
- NADPH (MNXM738702; chebi:57783), C21H26N7O17P3, charge -4, SMILES NC(=O)C1=CN([C@@H]2O[C@H](COP(=O)([O-])OP(=O)([O-])OC[C@H]3O[C@@H](N4C=NC5=C4N=CN=C5N)[C@H](OP(=O)([O-])[O-])[C@@H]3O)[C@@H](O)[C@H]2O)C=CC1

The same reaction in each source database:
- MetaCyc RXN-23367: (4S)-4-amino-3-oxododecanoyl-[L-seryl-carrier protein ClbE] + NADPH + H+ => (3S,4S)-4-amino-3-hydroxydodecanoyl-[L-seryl-carrier protein ClbE] + NADP+
